Heg1 (MGI:MGI:1924696)
GO-CAM causal activity model. Organism: Mus musculus.

Annotated activities:
- Heg1 acts causally upstream of or within lymph circulation [mutant phenotype: PMID 19151727]
- Heg1 acts causally upstream of or within post-embryonic development [mutant phenotype: PMID 19151727]
- Heg1 acts causally upstream of or within venous blood vessel morphogenesis [genetic interaction: PMID 19151727]
- Heg1 acts causally upstream of or within vasculogenesis [genetic interaction: PMID 19151727]
- Heg1 acts causally upstream of or within ventricular trabecula myocardium morphogenesis (results in morphogenesis of primitive ventricle) [genetic interaction: PMID 22898778]
- Heg1 acts causally upstream of or within cardiac atrium morphogenesis (results in morphogenesis of heart atrium) [genetic interaction: PMID 22898778]
- Heg1 acts causally upstream of or within pericardium development (results in development of pericardial component) [genetic interaction: PMID 19151727]
- Heg1 acts causally upstream of or within cell-cell junction organization [mutant phenotype: PMID 19151727]
- Heg1 acts causally upstream of or within multicellular organism growth [genetic interaction: PMID 19151727]
- Heg1 acts causally upstream of or within lung development (results in development of lung) [mutant phenotype: PMID 19151727]
- Heg1 acts causally upstream of or within heart development (results in development of heart) [genetic interaction: PMID 19151727]
- Heg1 acts causally upstream of or within positive regulation of fibroblast growth factor production (occurs in endocardial lining; input Fgf16) [genetic interaction: PMID 22898778]
- Heg1 acts causally upstream of or within ventricular septum development (results in development of interventricular septum) [mutant phenotype: PMID 19151727]
- Heg1 acts causally upstream of or within positive regulation of fibroblast growth factor production (occurs in endocardial lining; input Fgf12) [genetic interaction: PMID 22898778]
- Heg1 acts causally upstream of or within in utero embryonic development [mutant phenotype: PMID 19151727]
- Heg1 acts causally upstream of or within lymph vessel development (results in development of lymphatic vessel) [mutant phenotype: PMID 19151727]
- Heg1 acts causally upstream of or within vasculature development (results in development of dorsal aorta) [genetic interaction: PMID 19151727]
- Heg1 acts causally upstream of or within endothelial cell morphogenesis (results in morphogenesis of endothelial cell of lymphatic vessel) [mutant phenotype: PMID 19151727]
- Heg1 acts causally upstream of or within endothelial cell development (results in development of blood vessel endothelial cell) [genetic interaction: PMID 19151727]
- Heg1 acts causally upstream of or within cardiac atrium morphogenesis [mutant phenotype: PMID 19151727]
- Heg1 acts causally upstream of or within regulation of body fluid levels [mutant phenotype: PMID 19151727]
- Heg1 acts causally upstream of or within pericardium development (results in development of pericardium) [mutant phenotype: PMID 19151727]
- Heg1 acts causally upstream of or within cardiac muscle tissue growth [genetic interaction: PMID 22898778]
- Heg1 has protein binding; input Ccm2 [physical interaction: PMID 19151727]
Other statements:
- Heg1 (located in cell surface) [direct assay: PMID 19151727]
- Heg1 (located in cell-cell junction) [direct assay: PMID 19151727]
- Heg1 (located in external side of plasma membrane) [direct assay: PMID 19151727]